EC 3.4.23.52: preflagellin peptidase (BRENDA)

Protein in Methanococcus maripaludis: flaK (Q6LZR9) [Szabo 2007, Bardy 2002]; studied in [Ng 2009, Correia 2000, Nair 2015]; flaK (A9A677) [Hu 2011]
Natural substrates and products in Methanococcus maripaludis: prearchaellin + H2O -> archaellin + ? [Nair 2015]; prepilin EpdA + H2O -> pilin EpdA + EpdA signal peptide (cleavage sequence of pilins EpdA signal peptide is MFKRFNRG-QISFE) [Nair 2015]; prepilin EpdB + H2O -> pilin EpdB + EpdB signal peptide (cleavage sequence of pilins EpdB signal peptide is MSKG-QVSVE) [Nair 2015]; prepilin EpdC + H2O -> pilin EpdC + EpdC signal peptide (cleavage sequence of pilins EpdC signal peptide is MIKMLQLPFNKKG-QVSFD) [Nair 2015]; prepilin EpdD + H2O -> pilin EpdD + EpdD signal peptide (cleavage sequence of pilins EpdD signal peptide is MSVALKKFFSKRG-QLSLE) [Nair 2015]; prepilin EpdE + H2O -> pilin EpdE + EpdE signal peptide (cleavage sequence of pilins EpdE signal peptide is MKFLEKLTSKKG-QIAME) [Nair 2015]
Substrates and products in Methanococcus maripaludis: DUF361-containing proteins + H2O -> ? (EppA specifically cleaves proteins with DUF361-like domains) [Szabo 2007]; preflagellin FlaB2 + H2O -> flagellin FlaB2 + ? [Szabo 2007, Correia 2000, Hu 2011]; FlaB2 protein + H2O -> ? (FlaB2 protein of Methanococcus voltae) [Ng 2009]; MEFMSNKKGASGIGTLIVFIAMVLVAAV + H2O -> MEFMSNKKG + ASGIGTLIVFIAMVLVAAV [Ng 2009]; MFMSNKKGASGIGTLIVFIAMVLVAAV + H2O -> MFMSNKKG + ASGIGTLIVFIAMVLVAAV [Ng 2009]; MKEFMSNKKGASGIGTLIVFIAMVLVAAV + H2O -> MKEFMSNKKG + ASGIGTLIVFIAMVLVAAV [Ng 2009]; MMSNKKGASGIGTLIVFIAMVLVAAV + H2O -> MMSNKKG + ASGIGTLIVFIAMVLVAAV [Ng 2009]; MNKKGASGIGTLIVFIAMVLVAAV + H2O -> MNKKG + ASGIGTLIVFIAMVLVAAV [Ng 2009]; FlaK processes preflagellins with a minimum signal peptide length of 5 amino acids [Ng 2009]; no activity with MKKGASGIGTLIVFIAMVLVAAV and MKGASGIGTLIVFIAMVLVAAV [Ng 2009]; MSNKKGASGIGTLIVFIAMVLVAAV + H2O -> MSNKKG + ASGIGTLIVFIAMVLVAAV [Ng 2009]; preflagellin FlaB2 + H2O -> MKIKEFMSNKKG + flagellin (preflagellin is MKIKEFMSNKKGASGIGTLIVFIAMVLVAAV, the enzyme cleaves the 12 amino acid N-terminal signal peptide from preflagellinFlaB2 between Gly and L-Ala) [Ng 2009]; preflagellin FlaB2 + H2O -> flagellin + ? [Bardy 2002]; preflagellin FlaB1 + H2O -> flagellin FlaB1 + ? [Correia 2000]
Activators (+) in Methanococcus maripaludis: KCl (preflagellin peptidase activity is optimal in the presence of 0.4 M KCl with 0.25% (v/v) Triton X-100) [Correia 2000]; wild type enzyme is not affected by 1,2-ethanedithiol dimethanesulfonate and dithiothreitol [Hu 2011]
Function in Methanococcus maripaludis: evolution (FlaK can only process archaellins and EppA only pilins) [Nair 2015]; evolution (in Methanococcus maripaludis, the pilins have their own dedicated prepilin peptidase, EppA, which cleaves the signal peptide from pilins but not archaellins. This is in contrast to other studied Archaea which have a single prepilin peptidase-like enzyme, PibD, that cleaves all type IV pilin-like proteins, including archaellins, pilins and sugar binding proteins. Pilins in the organism are encoded by five genes, epdA-E. FlaK can only process archaellins and EppA only pilins) [Nair 2015]; in Methanococcus maripaludis, the archaella are composed of three structural glycoproteins (the archaellins, FlaB1, FlaB2 and FlaB3) that are all modified at multiple positions with an N-linked tetrasaccharide [Nair 2015]; physiological function (Methanococcus maripaludis has two different surface appendages: type IV-like pili and archaella. Both structures are believed to be assembled using a bacterial type IV pilus mechanism. Each structure is composed of multiple subunits, either pilins or archaellins. Both pilins and archaellins are made initially as preproteins with type IV pilin-like signal peptides, which must be removed by a prepilin peptidase-like enzyme. This enzyme is FlaK for archaellins and EppA for pilins. Both archaella and archaeal type IV pili are assembled from structural proteins synthesized initially as preproteins with a class III (type IV pilin-like) signal peptide which is subsequently cleaved by a dedicated prepilin peptidase-like enzyme (signal peptidase III)) [Nair 2015]; physiological function (Methanococcus maripaludis has two different surface appendages: type IV-like pili and archaella. Both structures are believed to be assembled using a bacterial type IV pilus mechanism. Each structure is composed of multiple subunits, either pilins or archaellins. Both pilins and archaellins are made initially as preproteins with type IV pilin-like signal peptides, which must be removed by a prepilin peptidase-like enzyme. This enzyme is FlaK for archaellins and EppA for pilins. The Epd pili of Methanococcus maripaludis are less numerous and thinner than archaella. Prepilin peptidase EppA cleaves the signal peptide from pilins but not archaellins) [Nair 2015]
Localisation in Methanococcus maripaludis: membrane [Szabo 2007, Bardy 2002, Correia 2000, Hu 2011]
Post-translational modification in Methanococcus maripaludis: glycoprotein (EpdE is a glycoprotein with multiple sites occupied by an N-linked glycan) [Nair 2015]
Variants in Methanococcus maripaludis: E25C/I206C (the mutant is proteolytically active) [Hu 2011]; construction of deletion mutant strains DELTAeppA, DELTAeppADELTAaglB, and DELTAflakDELTAeppA. AglB is the oligosaccharyltransferase responsible for the terminal step in the N-linked glycosylation pathway. In the DELTAeppA mutant where the signal peptide is not be removed from the pilins, the proteins EpdE and EpdD migrate faster than the same proteins in wild-type cells, despite the fact the proteins are larger due to the additional signal peptide in the DELTAeppA strain. In the DELTAaglBDELTAeppA double mutant, the electrophoretic mobility of EpdE-FLAG and EpdD-FLAG is the same as it was in the DELTAeppA strain [Nair 2015]; construction of deletion mutant strains DELTAflak, DELTAflakDELTAaglB, and DELTAflakDELTAeppA. AglB is the oligosaccharyltransferase responsible for the terminal step in the N-linked glycosylation pathway [Nair 2015]
Subunits in Methanococcus maripaludis: x * 15000-17000, recombinant EpdE from purified pili, SDS-PAGE [Nair 2015]
pH optimum in Methanococcus maripaludis: 8.5 [Correia 2000]
Temperature optimum in Methanococcus maripaludis: 37 °C [Correia 2000]
Organic solvents in Methanococcus maripaludis: Triton X-100 (preflagellin peptidase activity is optimal in the presence of 0.4 M KCl with 0.25% (v/v) Triton X-100) [Correia 2000]
Crystal structure in Methanococcus maripaludis: sitting drop vapor diffusion method, using 30% (w/v) PEG 300, 50 mM glycine (pH 9.5) and 100 mM NaCl [Hu 2011]
Cloning in Methanococcus maripaludis: expressed in an Methanococcus maripaludis DELTAflaK strain [Ng 2009]; expressed in Escherichia coli K113 cell membranes [Bardy 2002]; expressed in Escherichia coli Rosetta 2 (DE3) cells [Hu 2011]; gene eppA, recombinant expression of C-terminally FLAG- or His-tagged wild-type enzyme in Escherichia coli strain BL21(DE3) [Nair 2015]; gene flak, recombinant expression of C-terminally FLAG- or His-tagged wild-type enzyme in Escherichia coli strain BL21(DE3) [Nair 2015]
Purification in Methanococcus maripaludis: crude membrane fraction [Ng 2009]; metal-affinity column chromatography and gel filtration [Hu 2011]
Names used in Methanococcus maripaludis: EppA [Szabo 2007, Nair 2015]; FlaK [Szabo 2007, Ng 2009, Bardy 2002, Hu 2011, Nair 2015]; preflagellin peptidase [Ng 2009]; prepilin-like peptidase [Ng 2009]; peptidase-like enzyme [Nair 2015]; Prepilin peptidase [Nair 2015]; signal peptidase III [Nair 2015]

Protein in Methanococcus voltae: studied in [Ng 2009, Correia 2000, Bardy 2003]; flaK (Q8NKW5) [Aly 2013]
Natural substrates and products in Methanococcus voltae: FlaB2 protein + H2O -> ? [Ng 2009]; FlaB2 + H2O -> ? (product: cosynthesis of of FlaK with its full-length substrate, FlaB2, leads to complete cleavage of the substrate signal peptides) [Aly 2013]
Substrates and products in Methanococcus voltae: MEFMSNKKGASGIGTLIVFIAMVLVAAV + H2O -> MEFMSNKKG + ASGIGTLIVFIAMVLVAAV [Ng 2009]; MFMSNKKGASGIGTLIVFIAMVLVAAV + H2O -> MFMSNKKG + ASGIGTLIVFIAMVLVAAV [Ng 2009]; MKEFMSNKKGASGIGTLIVFIAMVLVAAV + H2O -> MKEFMSNKKG + ASGIGTLIVFIAMVLVAAV [Ng 2009]; MMSNKKGASGIGTLIVFIAMVLVAAV + H2O -> MMSNKKG + ASGIGTLIVFIAMVLVAAV [Ng 2009]; MNKKGASGIGTLIVFIAMVLVAAV + H2O -> MNKKG + ASGIGTLIVFIAMVLVAAV [Ng 2009]; FlaK processes preflagellins with a minimum signal peptide length of 5 amino acids [Ng 2009]; no activity with MKKGASGIGTLIVFIAMVLVAAV and MKGASGIGTLIVFIAMVLVAAV [Ng 2009]; MSNKKGASGIGTLIVFIAMVLVAAV + H2O -> MSNKKG + ASGIGTLIVFIAMVLVAAV [Ng 2009]; preflagellin FlaB2 + H2O -> MKIKEFMSNKKG + flagellin (preflagellin is MKIKEFMSNKKGASGIGTLIVFIAMVLVAAV, the enzyme cleaves the 12 amino acid N-terminal signal peptide from preflagellinFlaB2 between Gly and L-Ala) [Ng 2009]; preflagellin FlaB1 + H2O -> flagellin FlaB1 + ? [Correia 2000]; preflagellin FlaB2 + H2O -> flagellin FlaB2 + ? [Correia 2000, Bardy 2003]
Metals and ions in Methanococcus voltae: Zn2+ (PilD is a zinc-binding protein. Zinc is required for the N-terminal methylation of the mature pilin, but not for signal peptide cleavage) [Aly 2013]
Activators (+) in Methanococcus voltae: KCl (preflagellin peptidase activity is optimal in the presence of 0.4 M KCl with 0.25% (v/v) Triton X-100) [Correia 2000]
Function in Methanococcus voltae: physiological function (the enzyme plays an essential role in flagellation) [Bardy 2003]
Localisation in Methanococcus voltae: membrane [Correia 2000, Bardy 2003]
Variants in Methanococcus voltae: D186A (the mutation does not affect the activity towards preflagellin FlaB2) [Bardy 2003]; D18A (inactive) [Bardy 2003]; D18E (the mutation results in an apparently unstable protein) [Bardy 2003]; D18N (inactive) [Bardy 2003]; D190A (the mutation does not affect the activity towards preflagellin FlaB2) [Bardy 2003]; D224A (the mutation does not affect the activity towards preflagellin FlaB2) [Bardy 2003]; D79A (inactive) [Bardy 2003]; D79E (the mutant restores preflagellin peptidase activity (despite a reduced amount of peptidase produced)) [Bardy 2003]; D79N (inactive) [Bardy 2003]
Subunits in Methanococcus voltae: x * 25900, calculated from amino acid sequence [Bardy 2003]
Molecular weight in Methanococcus voltae: 25900 Da (x * 25900, calculated from amino acid sequence) [Bardy 2003]
pH optimum in Methanococcus voltae: 8.5 [Correia 2000]
Temperature optimum in Methanococcus voltae: 37 °C [Correia 2000]
Organic solvents in Methanococcus voltae: Triton X-100 (preflagellin peptidase activity is optimal in the presence of 0.4 M KCl with 0.25% (v/v) Triton X-100) [Correia 2000]
Cloning in Methanococcus voltae: expressed in BL21(DE3)/pLysS membranes [Bardy 2003]
Purification in Methanococcus voltae: crude membrane fraction [Ng 2009]
Application in Methanococcus voltae: synthesis (scaled-up synthesis of PilD, followed by solubilization in dodecyl-beta-D-maltoside and chromatography, leads to a pure enzyme that retains its known biochemical activities) [Aly 2013]
Names used in Methanococcus voltae: FlaK [Ng 2009, Bardy 2003, Aly 2013]; preflagellin peptidase [Ng 2009]; prepilin-like peptidase [Ng 2009]; RMVO00262 (recombinant enzyme) [Bardy 2003]

Protein in Saccharolobus solfataricus: pibD (Q6IFS8) [Albers 2003, Szabo 2006]; studied in [Ng 2009]
Natural substrates and products in Saccharolobus solfataricus: precursor of flagellin + H2O -> flagellin + ? (the enzyme is responsible for processing of precursor of flagellin) [Albers 2003]; precursor of glucose-binding protein + H2O -> glucose-binding protein + ? (the enzyme is responsible for the processing of precursor of glucose-binding protein) [Albers 2003]
Substrates and products in Saccharolobus solfataricus: the enzyme is able to cleave type IV prepilin-like signal sequences with all amino acid combinations around the cleavage site that have been found in putative prepilin-like precursor proteins encoded by the Sulfolobus suolfataricus genome sequence [Albers 2003]; precursor of flagellin + H2O -> flagellin + ? (processing of precursor of flagellin) [Albers 2003]; precursor of glucose-binding protein + H2O -> glucose-binding protein + ? (processing of precursor of glucose-binding protein) [Albers 2003]; pre-glucose-binding protein + H2O -> glucose-binding protein + ? [Szabo 2006]; preflagellin + H2O -> flagellin + ? (most efficient substrate) [Szabo 2006]; FlaB2 protein + H2O -> ? (FlaB2 protein of Methanococcus voltae) [Ng 2009]; MEFMSNKKGASGIGTLIVFIAMVLVAAV + H2O -> MEFMSNKKG + ASGIGTLIVFIAMVLVAAV [Ng 2009]; MFMSNKKGASGIGTLIVFIAMVLVAAV + H2O -> MFMSNKKG + ASGIGTLIVFIAMVLVAAV [Ng 2009]; MKEFMSNKKGASGIGTLIVFIAMVLVAAV + H2O -> MKEFMSNKKG + ASGIGTLIVFIAMVLVAAV [Ng 2009]; MKGASGIGTLIVFIAMVLVAAV + H2O -> MKG + ASGIGTLIVFIAMVLVAAV [Ng 2009]; MKKGASGIGTLIVFIAMVLVAAV + H2O -> MKKG + ASGIGTLIVFIAMVLVAAV [Ng 2009]; MMSNKKGASGIGTLIVFIAMVLVAAV + H2O -> MMSNKKG + ASGIGTLIVFIAMVLVAAV [Ng 2009]; MNKKGASGIGTLIVFIAMVLVAAV + H2O -> MNKKG + ASGIGTLIVFIAMVLVAAV [Ng 2009]; MSNKKGASGIGTLIVFIAMVLVAAV + H2O -> MSNKKG + ASGIGTLIVFIAMVLVAAV [Ng 2009]; preflagellin FlaB2 + H2O -> MKIKEFMSNKKG + flagellin (preflagellin is MKIKEFMSNKKGASGIGTLIVFIAMVLVAAV) [Ng 2009]
Inhibitors (-) in Saccharolobus solfataricus: 1-Ethyl-3-(3-dimethylaminopropyl)carbodiimide hydrochloride [Szabo 2006]
Localisation in Saccharolobus solfataricus: membrane (integral membrane protein) [Albers 2003]; membrane [Szabo 2006]
Variants in Saccharolobus solfataricus: D157A (the activity level of the mutant is comparable to that of the wild type enzyme) [Szabo 2006]; D173A (the activity level of the mutant is comparable to that of the wild type enzyme) [Szabo 2006]; D180A (the activity level of the mutant is comparable to that of the wild type enzyme) [Szabo 2006]; D187A (the mutant shows an apparent reduction in activity) [Szabo 2006]; D187A/D188A (the mutant does not cleave preflagellin) [Szabo 2006]; D188A (the mutant shows about wild type activity) [Szabo 2006]; D207N (the activity level of the mutant is comparable to that of the wild type enzyme) [Szabo 2006]; D23A (the mutant does not cleave preflagellin) [Szabo 2006]; D30A (the activity level of the mutant is comparable to that of the wild type enzyme) [Szabo 2006]; D80A (the mutant does not cleave preflagellin) [Szabo 2006]
Cloning in Saccharolobus solfataricus: expression in Escherichia coli [Albers 2003]; a His-tagged version expressed in Escherichia coli [Ng 2009]; expressed in an Methanococcus maripaludis DELTAflaK strain and in Escherichia coli [Ng 2009]
Purification in Saccharolobus solfataricus: crude membrane fraction [Ng 2009]
Names used in Saccharolobus solfataricus: PibD [Albers 2003, Szabo 2006, Ng 2009]; SSO0131 [Albers 2003]; preflagellin peptidase [Ng 2009]

Protein in Sulfolobus acidocaldarius: Saci_0139 (Q4JCB7) [Henche 2014]
Substrates and products in Sulfolobus acidocaldarius: prepilin AapA + H2O -> ? [Henche 2014]
Variants in Sulfolobus acidocaldarius: A77E (mutant enzyme shows no processing of prepillin AapA) [Henche 2014]; A77G (activity level is comparable to that of the wild type enzyme under standard assay conditions) [Henche 2014]; A77P (activity level is comparable to that of the wild type enzyme under standard assay conditions) [Henche 2014]; A77P (cleavage activity is reduced) [Henche 2014]; D185A (activity of the mutant enzyme is lower than activity of wild-type enzyme) [Henche 2014]; D186A (activity level is comparable to that of the wild type enzyme under standard assay conditions) [Henche 2014]; D21A (mutant enzyme shows no processing of prepillin AapA) [Henche 2014]; D78A (mutant enzyme shows no processing of prepillin AapA) [Henche 2014]; G75E (mutant enzyme shows no processing of prepillin AapA) [Henche 2014]; I22E (activity level is comparable to that of the wild type enzyme under standard assay conditions) [Henche 2014]; K23A (activity level is comparable to that of the wild type enzyme under standard assay conditions) [Henche 2014]; K24A (activity level is comparable to that of the wild type enzyme under standard assay conditions) [Henche 2014]; L81A (activity level is comparable to that of the wild type enzyme under standard assay conditions) [Henche 2014]; R25A (single mutant displays Aap pili even though no preopillin AapA-processing is observed) [Henche 2014]; W32A (mutation results in reduced activity) [Henche 2014]
Molecular weight in Sulfolobus acidocaldarius: 28000 Da [Henche 2014]
Cloning in Sulfolobus acidocaldarius: expression in Escherichia coli [Henche 2014]
Names used in Sulfolobus acidocaldarius: PibD [Henche 2014]; saci_0139 (locus name) [Henche 2014]; signal peptidase III [Henche 2014]; SPaseIII [Henche 2014]

Protein in Methanocaldococcus jannaschii: studied in [Correia 2000]
Substrates and products in Methanocaldococcus jannaschii: preflagellin FlaB1 + H2O -> flagellin FlaB1 + ? [Correia 2000]; preflagellin FlaB2 + H2O -> flagellin FlaB2 + ? [Correia 2000]
Activators (+) in Methanocaldococcus jannaschii: KCl (preflagellin peptidase activity is optimal in the presence of 0.4 M KCl with 0.25% (v/v) Triton X-100) [Correia 2000]
Localisation in Methanocaldococcus jannaschii: membrane [Correia 2000]
pH optimum in Methanocaldococcus jannaschii: 8.5 [Correia 2000]
Temperature optimum in Methanocaldococcus jannaschii: 37 °C [Correia 2000]
Organic solvents in Methanocaldococcus jannaschii: Triton X-100 (preflagellin peptidase activity is optimal in the presence of 0.4 M KCl with 0.25% (v/v) Triton X-100) [Correia 2000]
Names used in Methanocaldococcus jannaschii: EppA [Szabo 2007]

Protein in Methanococcus vannielii / Methanothermococcus thermolithotrophicus / Pseudomonas aeruginosa: studied in [Correia 2000]
Substrates and products in Methanococcus vannielii / Methanothermococcus thermolithotrophicus / Pseudomonas aeruginosa: preflagellin FlaB1 + H2O -> flagellin FlaB1 + ? [Correia 2000]; preflagellin FlaB2 + H2O -> flagellin FlaB2 + ? [Correia 2000]
Activators (+) in Methanococcus vannielii / Methanothermococcus thermolithotrophicus / Pseudomonas aeruginosa: KCl (preflagellin peptidase activity is optimal in the presence of 0.4 M KCl with 0.25% (v/v) Triton X-100) [Correia 2000]
Localisation in Methanococcus vannielii / Methanothermococcus thermolithotrophicus / Pseudomonas aeruginosa: membrane [Correia 2000]
pH optimum in Methanococcus vannielii / Methanothermococcus thermolithotrophicus / Pseudomonas aeruginosa: 8.5 [Correia 2000]
Temperature optimum in Methanococcus vannielii / Methanothermococcus thermolithotrophicus / Pseudomonas aeruginosa: 37 °C [Correia 2000]
Organic solvents in Methanococcus vannielii / Methanothermococcus thermolithotrophicus / Pseudomonas aeruginosa: Triton X-100 (preflagellin peptidase activity is optimal in the presence of 0.4 M KCl with 0.25% (v/v) Triton X-100) [Correia 2000]

Protein in Haloferax volcanii: pibD (D4GY85) [Gimenez 2015]
Natural substrates and products in Haloferax volcanii: preflagellin + H2O -> flagellin + ? [Gimenez 2015]; prepilin + H2O -> pilin + ? [Gimenez 2015]
Function in Haloferax volcanii: physiological function (type IV prepilin peptidase PibD processes flagellin/pilin precursors, that are essential for the biogenesis and function of the archaellum and other cell surface structures in Haloferax volcanii) [Gimenez 2015]
Localisation in Haloferax volcanii: the enzyme contains a signal peptide [Gimenez 2015]
Names used in Haloferax volcanii: PibD [Gimenez 2015]; type IV prepilin peptidase [Gimenez 2015]

Protein in Methanococcus maripaludis Mm900: studied in [Nair 2015]
Natural substrates and products in Methanococcus maripaludis Mm900: prearchaellin + H2O -> archaellin + ? [Nair 2015]; prepilin EpdA + H2O -> pilin EpdA + EpdA signal peptide (cleavage sequence of pilins EpdA signal peptide is MFKRFNRG-QISFE) [Nair 2015]; prepilin EpdB + H2O -> pilin EpdB + EpdB signal peptide (cleavage sequence of pilins EpdB signal peptide is MSKG-QVSVE) [Nair 2015]; prepilin EpdC + H2O -> pilin EpdC + EpdC signal peptide (cleavage sequence of pilins EpdC signal peptide is MIKMLQLPFNKKG-QVSFD) [Nair 2015]; prepilin EpdD + H2O -> pilin EpdD + EpdD signal peptide (cleavage sequence of pilins EpdD signal peptide is MSVALKKFFSKRG-QLSLE) [Nair 2015]

Protein in Haloferax volcanii ATCC 29605: pibD (D4GY85) [Gimenez 2015]
Natural substrates and products in Haloferax volcanii ATCC 29605: preflagellin + H2O -> flagellin + ? [Gimenez 2015]; prepilin + H2O -> pilin + ? [Gimenez 2015]

Protein in Methanococcus voltae PS: studied in [Bardy 2003]
Substrates and products in Methanococcus voltae PS: preflagellin FlaB2 + H2O -> flagellin FlaB2 + ? [Bardy 2003]

Protein in Sulfolobus acidocaldarius DSM 639: Saci_0139 (Q4JCB7) [Henche 2014]
Substrates and products in Sulfolobus acidocaldarius DSM 639: prepilin AapA + H2O -> ? [Henche 2014]

Names used in Methanothermobacter thermautotrophicus / Pyrococcus horikoshii OT3 / Methanopyrus kandleri AV19 / Pyrococcus abyssi GE5 / Pyrococcus furiosus DSM 3638 / Thermococcus kodakarensis KOD1: EppA [Szabo 2007]

Protein in no activity in Methanococcus igneus / no activity in Methanoculleus marisnigri / no activity in Methanogenium cariaci: studied in [Correia 2000]

References:
[Albers 2003] Albers, S.V.; Szabo, Z.; Driessen, A.J.M. Archaeal homolog of bacterial type IV prepilin signal peptidases with broad substrate specificity (2003), J. Bacteriol., 185, 3918-3925.
[Szabo 2006] Szabo, Z.; Albers, S.V.; Driessen, A.J. Active-site residues in the type IV prepilin peptidase homologue PibD from the archaeon Sulfolobus solfataricus (2006), J. Bacteriol., 188, 1437-1443.
[Szabo 2007] Szabo, Z.; Stahl, A.O.; Albers, S.V.; Kissinger, J.C.; Driessen, A.J.; Pohlschroeder, M. Identification of diverse archaeal proteins with class III signal peptides cleaved by distinct archaeal prepilin peptidases (2007), J. Bacteriol., 189, 772-778.
[Ng 2009] Ng, S.Y.; VanDyke, D.J.; Chaban, B.; Wu, J.; Nosaka, Y.; Aizawa, S.; Jarrell, K.F. Different minimal signal peptide lengths recognized by the archaeal prepilin-like peptidases FlaK and PibD (2009), J. Bacteriol., 191, 6732-6740.
[Bardy 2002] Bardy, S.L.; Jarrell, K.F. FlaK of the archaeon Methanococcus maripaludis possesses preflagellin peptidase activity (2002), FEMS Microbiol. Lett., 208, 53-59.
[Correia 2000] Correia, J.D.; Jarrell, K.F. Posttranslational processing of Methanococcus voltae preflagellin by preflagellin peptidases of M. voltae and other methanogens (2000), J. Bacteriol., 182, 855-858.
[Bardy 2003] Bardy, S.L.; Jarrell, K.F. Cleavage of preflagellins by an aspartic acid signal peptidase is essential for flagellation in the archaeon Methanococcus voltae (2003), Mol. Microbiol., 50, 1339-1347.
[Hu 2011] Hu, J.; Xue, Y.; Lee, S.; Ha, Y. The crystal structure of GXGD membrane protease FlaK (2011), Nature, 475, 528-531.
[Henche 2014] Henche, A.L.; van Wolferen, M.; Ghosh, A.; Albers, S.V. Dissection of key determinants of cleavage activity in signal peptidase III (SPaseIII) PibD (2014), Extremophiles, 18, 905-913.
[Aly 2013] Aly, K.A.; Beebe, E.T.; Chan, C.H.; Goren, M.A.; Sepulveda, C.; Makino, S.; Fox, B.G.; Forest, K.T. Cell-free production of integral membrane aspartic acid proteases reveals zinc-dependent methyltransferase activity of the Pseudomonas aeruginosa prepilin peptidase PilD (2013), MicrobiologyOpen, 2, 94-104.
[Gimenez 2015] Gimenez, M.; Cerletti, M.; De Castro, R. Archaeal membrane-associated proteases Insights on Haloferax volcanii and other haloarchaea (2015), Front. Microbiol., 6, 39 .
[Nair 2015] Nair, D.; Jarrell, K. Pilin processing follows a different temporal route than that of archaellins in Methanococcus maripaludis (2015), Life, 5, 85-101 .